# lipase E, hormone sensitive type
Class: enzyme
Family: Hydrolases & Lipases
Genes: human LIPE; mouse Lipe; rat Lipe

Ligands:
- compound 41 [PMID: 15026062] (inhibitor, inhibition; pIC50 9.0; human; PMID 15026062)